Organism: Actinobacillus pleuropneumoniae serotype 7 (strain AP76)

Sub-pathway: UMP from uracil
Step 1 of 1: Uracil phosphoribosyltransferase, gene upp (APP7_0422), UniProt B3H0R2, EC 2.4.2.9
  UMP + diphosphate = 5-phospho-alpha-D-ribose 1-diphosphate + uracil [RHEA:13017]
  Cofactors: Mg(2+)
  Regulation: Allosterically activated by GTP.
  Function: Catalyzes the conversion of uracil and 5-phospho-alpha-D-ribose 1-diphosphate (PRPP) to UMP and diphosphate.
  Evidence for the pathway: by sequence model

Pathway: UMP biosynthesis via salvage pathway (pyrimidine metabolism) in Actinobacillus pleuropneumoniae serotype 7 (strain AP76).
